Curated chemical-gene interactions, Comparative Toxicogenomics Database
Organism: Felis catus

Interactions in context:
- the compound inhibits the reaction [Phenylephrine results in increased phosphorylation of MTOR protein] (PMID 17976640)
- the compound inhibits the reaction [Phenylephrine results in increased phosphorylation of RPS6KB1 protein] (PMID 17976640)

Compound: Wortmannin (MeSH D000077191)
